Reaction: H2O + o-Nitrophenyl-beta-D-galactoside <-> beta-D-Galactose + o-Nitrophenol (SABIO-RK) (part 2 of 2)

Escherichia coli: beta-galactosidase (EC 3.2.1.23), lacZ (P00722). Source: Beta-galactosidase (Escherichia coli) has a second catalytically important Mg2+ site (PMID 17126292).
  H2O + o-Nitrophenyl-beta-D-galactoside => o-Nitrophenol + beta-D-Galactose; activated by Mg2+; recombinant; pH 7, 25 °C; concentration(Mg2+) 1e-08 M, kcat 120 s^-1
  o-Nitrophenyl-beta-D-galactoside + H2O => o-Nitrophenol + beta-D-Galactose; activated by Mg2+; recombinant; pH 7, 25 °C; kcat 498 s^-1, concentration(Mg2+) 1e-07 M
  o-Nitrophenyl-beta-D-galactoside + H2O => beta-D-Galactose + o-Nitrophenol; activated by Mg2+; recombinant; pH 7, 25 °C; kcat 600 s^-1, concentration(Mg2+) 0.001 M
  o-Nitrophenyl-beta-D-galactoside + H2O => beta-D-Galactose + o-Nitrophenol; activated by Mg2+; rate law Product inhibition; recombinant; pH 7, 25 °C; concentration(Mg2+) 5e-06 M, Ki(beta-D-Galactose) 0.0238 ± 0.0014 M
  o-Nitrophenyl-beta-D-galactoside + H2O => o-Nitrophenol + beta-D-Galactose; activated by Mg2+; rate law Product inhibition; recombinant; pH 7, 25 °C; Ki(beta-D-Galactose) 0.0253 ± 0.0023 M, concentration(Mg2+) 0.01 M
  H2O + o-Nitrophenyl-beta-D-galactoside => o-Nitrophenol + beta-D-Galactose; activated by Mg2+; inhibited by IPTG; rate law Inhibition; recombinant; pH 7, 25 °C; concentration(Mg2+) 5e-06 M, Ki(IPTG) 0.000106 ± 6e-06 M
  o-Nitrophenyl-beta-D-galactoside + H2O => beta-D-Galactose + o-Nitrophenol; activated by Mg2+; inhibited by IPTG; rate law Inhibition; recombinant; pH 7, 25 °C; concentration(Mg2+) 0.01 M, Ki(IPTG) 0.000101 ± 4e-06 M
  H2O + o-Nitrophenyl-beta-D-galactoside => beta-D-Galactose + o-Nitrophenol; activated by Mg2+; inhibited by PETG; rate law Inhibition; recombinant; pH 7, 25 °C; Ki(PETG) 2.17e-06 ± 9e-08 M, concentration(Mg2+) 5e-06 M
  o-Nitrophenyl-beta-D-galactoside + H2O => o-Nitrophenol + beta-D-Galactose; activated by Mg2+; inhibited by PETG; rate law Inhibition; recombinant; pH 7, 25 °C; Ki(PETG) 2.15e-06 ± 8e-08 M, concentration(Mg2+) 0.01 M
  o-Nitrophenyl-beta-D-galactoside + H2O => o-Nitrophenol + beta-D-Galactose; activated by Mg2+; inhibited by D-Galactono-1,5-lactone; rate law Inhibition; recombinant; pH 7, 25 °C; concentration(Mg2+) 5e-06 M, Ki(D-Galactono-1,5-lactone) 0.00074 ± 2e-05 M
  H2O + o-Nitrophenyl-beta-D-galactoside => o-Nitrophenol + beta-D-Galactose; activated by Mg2+; inhibited by D-Galactono-1,5-lactone; rate law Inhibition; recombinant; pH 7, 25 °C; Ki(D-Galactono-1,5-lactone) 0.00067 ± 3e-05 M, concentration(Mg2+) 0.01 M
  o-Nitrophenyl-beta-D-galactoside + H2O => o-Nitrophenol + beta-D-Galactose; activated by Mg2+; inhibited by L-Ribose; rate law Inhibition; recombinant; pH 7, 25 °C; concentration(Mg2+) 5e-06 M, Ki(L-Ribose) 0.00027 ± 1e-05 M
  o-Nitrophenyl-beta-D-galactoside + H2O => o-Nitrophenol + beta-D-Galactose; activated by Mg2+; inhibited by L-Ribose; rate law Inhibition; recombinant; pH 7, 25 °C; Ki(L-Ribose) 0.0002 ± 1e-05 M, concentration(Mg2+) 0.01 M
Escherichia coli: beta-galactosidase (EC 3.2.1.23), lacZ (P00722). Source: Determination of the roles of Glu-461 in beta-galactosidase (Escherichia coli) using site-specific mutagenesis (PMID 1969405).
  H2O + o-Nitrophenyl-beta-D-galactoside => beta-D-Galactose + o-Nitrophenol; pH 7, 25 °C; Km(o-Nitrophenyl-beta-D-galactoside) 0.00012 M, kcat 750 s^-1, rate const. 1200 s^-1, rate const. 2100 s^-1
  o-Nitrophenyl-beta-D-galactoside + H2O => beta-D-Galactose + o-Nitrophenol
  H2O + o-Nitrophenyl-beta-D-galactoside => o-Nitrophenol + beta-D-Galactose
  H2O + o-Nitrophenyl-beta-D-galactoside => beta-D-Galactose + o-Nitrophenol
  o-Nitrophenyl-beta-D-galactoside + H2O => o-Nitrophenol + beta-D-Galactose
  H2O + o-Nitrophenyl-beta-D-galactoside => beta-D-Galactose + o-Nitrophenol; pH 7, 25 °C; kcat 82.5 s^-1, Km(o-Nitrophenyl-beta-D-galactoside) 0.00062 M
Escherichia coli: beta-galactosidase (EC 3.2.1.23), lacZ (P00722). Source: E461H-beta-galactosidase (Escherichia coli): altered divalent metal specificity and slow but reversible metal inactivation (PMID 7577931).
  o-Nitrophenyl-beta-D-galactoside + H2O => beta-D-Galactose + o-Nitrophenol
  H2O + o-Nitrophenyl-beta-D-galactoside => beta-D-Galactose + o-Nitrophenol
  o-Nitrophenyl-beta-D-galactoside + H2O => o-Nitrophenol + beta-D-Galactose; cofactor Mg2+
  H2O + o-Nitrophenyl-beta-D-galactoside => beta-D-Galactose + o-Nitrophenol; cofactor Mg2+
  H2O + o-Nitrophenyl-beta-D-galactoside => o-Nitrophenol + beta-D-Galactose; cofactor Mg2+
  o-Nitrophenyl-beta-D-galactoside + H2O => beta-D-Galactose + o-Nitrophenol; cofactor Mg2+
  o-Nitrophenyl-beta-D-galactoside + H2O => o-Nitrophenol + beta-D-Galactose; cofactor Mg2+; rate law Michaelis-Menten; recombinant; pH 7, 25 °C; Km(o-Nitrophenyl-beta-D-galactoside) 0.00012 M, concentration(Mg2+) 0.001 M, kcat 580 s^-1
  H2O + o-Nitrophenyl-beta-D-galactoside => beta-D-Galactose + o-Nitrophenol; rate law Michaelis-Menten; recombinant; pH 7, 25 °C; kcat 36 s^-1, Km(o-Nitrophenyl-beta-D-galactoside) 0.00057 M
Escherichia coli: beta-galactosidase (EC 3.2.1.23), lacZ (P00722). Source: His-357 of beta-galactosidase (Escherichia coli) interacts with the C3 hydroxyl in the transition state and helps to mediate catalysis (PMID 9665715).
  H2O + o-Nitrophenyl-beta-D-galactoside => beta-D-Galactose + o-Nitrophenol
  H2O + o-Nitrophenyl-beta-D-galactoside => o-Nitrophenol + beta-D-Galactose
  H2O + o-Nitrophenyl-beta-D-galactoside => beta-D-Galactose + o-Nitrophenol; pH 7, 25 °C; Km(o-Nitrophenyl-beta-D-galactoside) 0.00014 M, kcat/Km(o-Nitrophenyl-beta-D-galactoside) 4.43e+06 M^-1 s^-1, kcat 620 s^-1
  o-Nitrophenyl-beta-D-galactoside + H2O => beta-D-Galactose + o-Nitrophenol; inhibited by 2-Amino-D-galactose
  H2O + o-Nitrophenyl-beta-D-galactoside => beta-D-Galactose + o-Nitrophenol; inhibited by D-Glucose
  o-Nitrophenyl-beta-D-galactoside + H2O => o-Nitrophenol + beta-D-Galactose; inhibited by D-Fucose
  o-Nitrophenyl-beta-D-galactoside + H2O => o-Nitrophenol + beta-D-Galactose; inhibited by D-Talose
  H2O + o-Nitrophenyl-beta-D-galactoside => beta-D-Galactose + o-Nitrophenol; inhibited by D-Threitol
  H2O + o-Nitrophenyl-beta-D-galactoside => beta-D-Galactose + o-Nitrophenol; inhibited by L-Threitol
  o-Nitrophenyl-beta-D-galactoside + H2O => beta-D-Galactose + o-Nitrophenol; inhibited by D-Arabitol
  H2O + o-Nitrophenyl-beta-D-galactoside => beta-D-Galactose + o-Nitrophenol; inhibited by Ribitol
  o-Nitrophenyl-beta-D-galactoside + H2O => o-Nitrophenol + beta-D-Galactose; inhibited by IPTG
  o-Nitrophenyl-beta-D-galactoside + H2O => o-Nitrophenol + beta-D-Galactose; inhibited by PETG
  H2O + o-Nitrophenyl-beta-D-galactoside => beta-D-Galactose + o-Nitrophenol; inhibited by Lactose
  H2O + o-Nitrophenyl-beta-D-galactoside => beta-D-Galactose + o-Nitrophenol; inhibited by L-Lyxose
  H2O + o-Nitrophenyl-beta-D-galactoside => o-Nitrophenol + beta-D-Galactose; inhibited by L-Xylose
  H2O + o-Nitrophenyl-beta-D-galactoside => beta-D-Galactose + o-Nitrophenol; inhibited by L-Arabitol
  H2O + o-Nitrophenyl-beta-D-galactoside => o-Nitrophenol + beta-D-Galactose; inhibited by Glycerol
  H2O + o-Nitrophenyl-beta-D-galactoside => o-Nitrophenol + beta-D-Galactose; inhibited by Xylitol
  H2O + o-Nitrophenyl-beta-D-galactoside => o-Nitrophenol + beta-D-Galactose; inhibited by L-Sorbose
  o-Nitrophenyl-beta-D-galactoside + H2O => o-Nitrophenol + beta-D-Galactose; inhibited by D-Galactose
  o-Nitrophenyl-beta-D-galactoside + H2O => o-Nitrophenol + beta-D-Galactose; inhibited by 2-Deoxy-D-galactose
  o-Nitrophenyl-beta-D-galactoside + H2O => o-Nitrophenol + beta-D-Galactose; inhibited by 2-Amino-D-galactose
  o-Nitrophenyl-beta-D-galactoside + H2O => beta-D-Galactose + o-Nitrophenol; inhibited by D-Fucose
  o-Nitrophenyl-beta-D-galactoside + H2O => beta-D-Galactose + o-Nitrophenol; inhibited by D-Talose
  H2O + o-Nitrophenyl-beta-D-galactoside => o-Nitrophenol + beta-D-Galactose; inhibited by D-Threitol
  o-Nitrophenyl-beta-D-galactoside + H2O => o-Nitrophenol + beta-D-Galactose; inhibited by L-Threitol
  H2O + o-Nitrophenyl-beta-D-galactoside => o-Nitrophenol + beta-D-Galactose; inhibited by D-Arabitol
  H2O + o-Nitrophenyl-beta-D-galactoside => o-Nitrophenol + beta-D-Galactose; inhibited by Ribitol
  H2O + o-Nitrophenyl-beta-D-galactoside => beta-D-Galactose + o-Nitrophenol; inhibited by IPTG
  H2O + o-Nitrophenyl-beta-D-galactoside => beta-D-Galactose + o-Nitrophenol; inhibited by PETG
  H2O + o-Nitrophenyl-beta-D-galactoside => o-Nitrophenol + beta-D-Galactose; inhibited by Lactose
  o-Nitrophenyl-beta-D-galactoside + H2O => beta-D-Galactose + o-Nitrophenol; inhibited by L-Lyxose
  o-Nitrophenyl-beta-D-galactoside + H2O => beta-D-Galactose + o-Nitrophenol; inhibited by Glycerol
  o-Nitrophenyl-beta-D-galactoside + H2O => o-Nitrophenol + beta-D-Galactose; inhibited by Xylitol
  H2O + o-Nitrophenyl-beta-D-galactoside => beta-D-Galactose + o-Nitrophenol; inhibited by L-Sorbose
  o-Nitrophenyl-beta-D-galactoside + H2O => beta-D-Galactose + o-Nitrophenol; inhibited by D-Galactose
  H2O + o-Nitrophenyl-beta-D-galactoside => o-Nitrophenol + beta-D-Galactose; inhibited by 2-Amino-D-galactose
  o-Nitrophenyl-beta-D-galactoside + H2O => o-Nitrophenol + beta-D-Galactose; inhibited by D-Glucose
  H2O + o-Nitrophenyl-beta-D-galactoside => o-Nitrophenol + beta-D-Galactose; inhibited by D-Talose
  o-Nitrophenyl-beta-D-galactoside + H2O => o-Nitrophenol + beta-D-Galactose; inhibited by D-Threitol
  H2O + o-Nitrophenyl-beta-D-galactoside => o-Nitrophenol + beta-D-Galactose; inhibited by L-Threitol
  o-Nitrophenyl-beta-D-galactoside + H2O => o-Nitrophenol + beta-D-Galactose; inhibited by Ribitol
  H2O + o-Nitrophenyl-beta-D-galactoside => o-Nitrophenol + beta-D-Galactose; inhibited by IPTG
  H2O + o-Nitrophenyl-beta-D-galactoside => o-Nitrophenol + beta-D-Galactose; inhibited by PETG
  o-Nitrophenyl-beta-D-galactoside + H2O => o-Nitrophenol + beta-D-Galactose; inhibited by Lactose
  H2O + o-Nitrophenyl-beta-D-galactoside => beta-D-Galactose + o-Nitrophenol; inhibited by L-Xylose
  o-Nitrophenyl-beta-D-galactoside + H2O => beta-D-Galactose + o-Nitrophenol; inhibited by L-Arabitol
  o-Nitrophenyl-beta-D-galactoside + H2O => o-Nitrophenol + beta-D-Galactose; inhibited by Glycerol
  H2O + o-Nitrophenyl-beta-D-galactoside => o-Nitrophenol + beta-D-Galactose; inhibited by 2-Deoxy-D-galactose
  o-Nitrophenyl-beta-D-galactoside + H2O => beta-D-Galactose + o-Nitrophenol; inhibited by D-Threitol
  H2O + o-Nitrophenyl-beta-D-galactoside => o-Nitrophenol + beta-D-Galactose; inhibited by L-Lyxose
  o-Nitrophenyl-beta-D-galactoside + H2O => o-Nitrophenol + beta-D-Galactose; inhibited by L-Arabitol
  o-Nitrophenyl-beta-D-galactoside + H2O => beta-D-Galactose + o-Nitrophenol; inhibited by Xylitol
  o-Nitrophenyl-beta-D-galactoside + H2O => o-Nitrophenol + beta-D-Galactose; inhibited by L-Sorbose
  o-Nitrophenyl-beta-D-galactoside + H2O => o-Nitrophenol + beta-D-Galactose; inhibited by D-Galactose; rate law Competitive inhibition; pH 7, 25 °C; Ki(D-Galactose) 0.01 M
  H2O + o-Nitrophenyl-beta-D-galactoside => o-Nitrophenol + beta-D-Galactose; inhibited by 2-Deoxy-D-galactose; rate law Competitive inhibition; pH 7, 25 °C; Ki(2-Deoxy-D-galactose) 0.062 M
  o-Nitrophenyl-beta-D-galactoside + H2O => beta-D-Galactose + o-Nitrophenol; inhibited by 2-Amino-D-galactose; rate law Competitive inhibition; pH 7, 25 °C; Ki(2-Amino-D-galactose) 0.0011 M
  o-Nitrophenyl-beta-D-galactoside + H2O => beta-D-Galactose + o-Nitrophenol; inhibited by D-Glucose; rate law Competitive inhibition; pH 7, 25 °C; Ki(D-Glucose) 0.41 M
  o-Nitrophenyl-beta-D-galactoside + H2O => o-Nitrophenol + beta-D-Galactose; inhibited by D-Fucose; rate law Competitive inhibition; pH 7, 25 °C; Ki(D-Fucose) 0.37 M
Escherichia coli: beta-galactosidase (EC 3.2.1.23), lacZ (P00722). Source: His-357 of beta-galactosidase (Escherichia coli) interacts with the C3 hydroxyl in the transition state and helps to mediate catalysis (PMID 9665715).
  o-Nitrophenyl-beta-D-galactoside + H2O => beta-D-Galactose + o-Nitrophenol; inhibited by D-Talose; rate law Competitive inhibition; pH 7, 25 °C; Ki(D-Talose) 0.008 M
  H2O + o-Nitrophenyl-beta-D-galactoside => beta-D-Galactose + o-Nitrophenol; inhibited by D-Threitol; rate law Competitive inhibition; pH 7, 25 °C; Ki(D-Threitol) 0.007 M
  H2O + o-Nitrophenyl-beta-D-galactoside => beta-D-Galactose + o-Nitrophenol; inhibited by L-Threitol; rate law Competitive inhibition; pH 7, 25 °C; Ki(L-Threitol) 0.033 M
  H2O + o-Nitrophenyl-beta-D-galactoside => o-Nitrophenol + beta-D-Galactose; inhibited by D-Arabitol; rate law Competitive inhibition; pH 7, 25 °C; Ki(D-Arabitol) 0.053 M
  H2O + o-Nitrophenyl-beta-D-galactoside => beta-D-Galactose + o-Nitrophenol; inhibited by Ribitol; rate law Competitive inhibition; pH 7, 25 °C; Ki(Ribitol) 0.011 M
  o-Nitrophenyl-beta-D-galactoside + H2O => o-Nitrophenol + beta-D-Galactose; inhibited by IPTG; rate law Competitive inhibition; pH 7, 25 °C; Ki(IPTG) 8e-05 M
  o-Nitrophenyl-beta-D-galactoside + H2O => o-Nitrophenol + beta-D-Galactose; inhibited by PETG; rate law Competitive inhibition; pH 7, 25 °C; Ki(PETG) 9e-07 M
  H2O + o-Nitrophenyl-beta-D-galactoside => beta-D-Galactose + o-Nitrophenol; inhibited by Lactose; rate law Competitive inhibition; pH 7, 25 °C; Ki(Lactose) 0.00121 M
  H2O + o-Nitrophenyl-beta-D-galactoside => o-Nitrophenol + beta-D-Galactose; inhibited by L-Lyxose; rate law Competitive inhibition; pH 7, 25 °C; Ki(L-Lyxose) 0.15 M
  H2O + o-Nitrophenyl-beta-D-galactoside => o-Nitrophenol + beta-D-Galactose; inhibited by L-Xylose; rate law Competitive inhibition; pH 7, 25 °C; Ki(L-Xylose) 0.3 M
  o-Nitrophenyl-beta-D-galactoside + H2O => beta-D-Galactose + o-Nitrophenol; inhibited by L-Arabitol; rate law Competitive inhibition; pH 7, 25 °C; Ki(L-Arabitol) 0.19 M
  H2O + o-Nitrophenyl-beta-D-galactoside => beta-D-Galactose + o-Nitrophenol; inhibited by Glycerol; rate law Competitive inhibition; pH 7, 25 °C; Ki(Glycerol) 0.1 M
  H2O + o-Nitrophenyl-beta-D-galactoside => o-Nitrophenol + beta-D-Galactose; inhibited by Xylitol; rate law Competitive inhibition; pH 7, 25 °C; Ki(Xylitol) 0.24 M
  o-Nitrophenyl-beta-D-galactoside + H2O => o-Nitrophenol + beta-D-Galactose; inhibited by L-Sorbose; rate law Competitive inhibition; pH 7, 25 °C; Ki(L-Sorbose) 0.365 M
  H2O + o-Nitrophenyl-beta-D-galactoside => o-Nitrophenol + beta-D-Galactose; inhibited by L-Ribose
  o-Nitrophenyl-beta-D-galactoside + H2O => o-Nitrophenol + beta-D-Galactose; inhibited by L-Arabonolactone
  o-Nitrophenyl-beta-D-galactoside + H2O => o-Nitrophenol + beta-D-Galactose; inhibited by D-Xylose
  o-Nitrophenyl-beta-D-galactoside + H2O => beta-D-Galactose + o-Nitrophenol; inhibited by L-Arabinose
  o-Nitrophenyl-beta-D-galactoside + H2O => o-Nitrophenol + beta-D-Galactose; inhibited by L-Ribose
  o-Nitrophenyl-beta-D-galactoside + H2O => o-Nitrophenol + beta-D-Galactose; inhibited by D-Galactono-1,5-lactone
  H2O + o-Nitrophenyl-beta-D-galactoside => beta-D-Galactose + o-Nitrophenol; inhibited by L-Ribose
  H2O + o-Nitrophenyl-beta-D-galactoside => o-Nitrophenol + beta-D-Galactose; inhibited by D-Galactono-1,5-lactone
  H2O + o-Nitrophenyl-beta-D-galactoside => beta-D-Galactose + o-Nitrophenol; inhibited by L-Arabinose
  o-Nitrophenyl-beta-D-galactoside + H2O => beta-D-Galactose + o-Nitrophenol; inhibited by D-Galactono-1,5-lactone
  H2O + o-Nitrophenyl-beta-D-galactoside => o-Nitrophenol + beta-D-Galactose; inhibited by D-Xylose
  o-Nitrophenyl-beta-D-galactoside + H2O => o-Nitrophenol + beta-D-Galactose; inhibited by L-Ribose; rate law Competitive inhibition; pH 7, 25 °C; Ki(L-Ribose) 0.00012 M
  o-Nitrophenyl-beta-D-galactoside + H2O => beta-D-Galactose + o-Nitrophenol; inhibited by D-Galactono-1,5-lactone; rate law Competitive inhibition; pH 7, 25 °C; Ki(D-Galactono-1,5-lactone) 0.0001 M
  o-Nitrophenyl-beta-D-galactoside + H2O => beta-D-Galactose + o-Nitrophenol; inhibited by L-Arabonolactone; rate law Competitive inhibition; pH 7, 25 °C; Ki(L-Arabonolactone) 0.016 M
  o-Nitrophenyl-beta-D-galactoside + H2O => beta-D-Galactose + o-Nitrophenol; inhibited by D-Xylose; rate law Competitive inhibition; pH 7, 25 °C; Ki(D-Xylose) 0.73 M
  H2O + o-Nitrophenyl-beta-D-galactoside => o-Nitrophenol + beta-D-Galactose; inhibited by L-Arabinose; rate law Competitive inhibition; pH 7, 25 °C; Ki(L-Arabinose) 0.24 M
  H2O + o-Nitrophenyl-beta-D-galactoside => o-Nitrophenol + beta-D-Galactose; pH 7, 25 °C; kcat 39 s^-1
Escherichia coli: beta-galactosidase (EC 3.2.1.23), ebgA (P06864), ebgC (P0AC73), ebgC (P0AC73). Source: The catalytic consequences of experimental evolution. Transition-state structure during catalysis by the evolved beta-galactosidases of Escherichia coli (ebg enzymes) changed by a single mutational event (PMID 2505746).
  o-Nitrophenyl-beta-D-galactoside + H2O => o-Nitrophenol + beta-D-Galactose
  values for mutant epg_a, pH 7.5, 25.0 °C: Km(o-Nitrophenyl-beta-D-galactoside) 0.00308 M, kcat(o-Nitrophenyl-beta-D-galactoside) 13.5 s^-1
Homo sapiens: Phosphoric monoester hydrolases (EC 3.1.3), PTPRR (Q15256). Source: Catalytic and substrate promiscuity: distinct multiple chemistries catalysed by the phosphatase domain of receptor protein tyrosine phosphatase (PMID 27208174).
  o-Nitrophenyl-beta-D-galactoside + H2O => beta-D-Galactose + o-Nitrophenol; rate law Michaelis-Menten; recombinant; 37 °C; concentration(unknown compound) 1e-06 M, concentration(o-Nitrophenyl-beta-D-galactoside) 0 to 0.005 M, Vmax 7.833e-09 ± 3.333e-10 mol s^-1 g^-1, kcat 1.383e-07 s^-1, kcat/Km(o-Nitrophenyl-beta-D-galactoside) 0.002333 M^-1 s^-1, Km(o-Nitrophenyl-beta-D-galactoside) 6e-05 ± 1e-05 M
Lactobacillus delbrueckii subsp. bulgaricus: beta-galactosidase (EC 3.2.1.23), lacZ (P0C1Y0). Source: A beta-galactosidase deletion mutant of Lactobacillus bulgaricus reverts to generate an active enzyme by internal DNA sequence duplication (PMID 1904535).
  o-Nitrophenyl-beta-D-galactoside + H2O => beta-D-Galactose + o-Nitrophenol
  o-Nitrophenyl-beta-D-galactoside + H2O => o-Nitrophenol + beta-D-Galactose; rate law Michaelis-Menten; 43 °C; Km(o-Nitrophenyl-beta-D-galactoside) 0.0051 M, Vmax 0.0125 M s^-1 g^-1
  H2O + o-Nitrophenyl-beta-D-galactoside => beta-D-Galactose + o-Nitrophenol
  o-Nitrophenyl-beta-D-galactoside + H2O => o-Nitrophenol + beta-D-Galactose
Lactobacillus delbrueckii subsp. bulgaricus: beta-galactosidase (EC 3.2.1.23), lacZ (P0C1Y0). Source: Characterization of two cold-sensitive mutants of the beta-galactosidase from Lactobacillus delbruckii subsp. bulgaricus (PMID 8119903).
  o-Nitrophenyl-beta-D-galactoside + H2O => beta-D-Galactose + o-Nitrophenol; activated by Mg2+; recombinant; pH 7, 11 °C; concentration(o-Nitrophenyl-beta-D-galactoside) 0 to 0.005 M, concentration(Mg2+) 0.002 M, Km(o-Nitrophenyl-beta-D-galactoside) 0.000365 M
  H2O + o-Nitrophenyl-beta-D-galactoside => o-Nitrophenol + beta-D-Galactose; activated by Mg2+
  o-Nitrophenyl-beta-D-galactoside + H2O => beta-D-Galactose + o-Nitrophenol; activated by Mg2+
  H2O + o-Nitrophenyl-beta-D-galactoside => beta-D-Galactose + o-Nitrophenol; activated by Mg2+
Lactococcus lactis subsp. lactis: beta-galactosidase (EC 3.2.1.23). Source: Plasmid linkage of the D-tagatose 6-phosphate pathway in Streptococcus lactis: effect on lactose and galactose metabolism (PMID 6294064).
  H2O + o-Nitrophenyl-beta-D-galactoside => beta-D-Galactose + o-Nitrophenol
  H2O + o-Nitrophenyl-beta-D-galactoside => o-Nitrophenol + beta-D-Galactose
Lactococcus lactis subsp. lactis: 6-phospho-beta-galactosidase (EC 3.2.1.85). Source: Plasmid linkage of the D-tagatose 6-phosphate pathway in Streptococcus lactis: effect on lactose and galactose metabolism (PMID 6294064).
  o-Nitrophenyl-beta-D-galactoside + H2O => o-Nitrophenol + beta-D-Galactose
Lactococcus lactis subsp. lactis: 6-phospho-beta-galactosidase (EC 3.2.1.85), lacG (P11546). Source: Engineering the active center of the 6-phospho-beta-galactosidase from Lactococcus lactis (PMID 10906347).
  H2O + o-Nitrophenyl-beta-D-galactoside => o-Nitrophenol + beta-D-Galactose; recombinant; pH 7.5, 22 °C; concentration(o-Nitrophenyl-beta-D-galactoside) 4e-05 to 0.002 M, Km(o-Nitrophenyl-beta-D-galactoside) 0.00032 ± 0.0002 M, kcat 4.433e-05 ± 5.217e-06 s^-1, kcat/Km(o-Nitrophenyl-beta-D-galactoside) 0.1377 ± 0.003167 M^-1 s^-1
  H2O + o-Nitrophenyl-beta-D-galactoside => beta-D-Galactose + o-Nitrophenol
Pantoea agglomerans: beta-galactosidase (EC 3.2.1.23), lacZ (A3FEW8). Source: A novel beta-galactosidase capable of glycosyl transfer from Enterobacter agglomerans B1 (PMID 17336932).
  H2O + o-Nitrophenyl-beta-D-galactoside => beta-D-Galactose + o-Nitrophenol; 37 °C; Vmax 7.167e-06 M s^-1, concentration(o-Nitrophenyl-beta-D-galactoside) 0.002 M, Km(o-Nitrophenyl-beta-D-galactoside) 6e-05 M
Pseudarthrobacter oxydans: beta-galactosidase (EC 3.2.1.23).
  o-Nitrophenyl-beta-D-galactoside + H2O => beta-D-Galactose + o-Nitrophenol; rate law Michaelis-Menten; pH 7, 37 °C; concentration(o-Nitrophenyl-beta-D-galactoside) 3e-05 to 0.00096 M, Vmax 0.0002172 M s^-1 g^-1, Km(o-Nitrophenyl-beta-D-galactoside) 4.245e-05 M, concentration(Ca2+) 0.008 M
  o-Nitrophenyl-beta-D-galactoside + H2O => o-Nitrophenol + beta-D-Galactose; rate law Michaelis-Menten; pH 7, 37 °C; Vmax 0.000335 M s^-1 g^-1, concentration(o-Nitrophenyl-beta-D-galactoside) 3e-05 to 0.00096 M, Km(o-Nitrophenyl-beta-D-galactoside) 0.0002539 M, concentration(Cu2+) 0.006 M
Pseudarthrobacter oxydans: beta-galactosidase (EC 3.2.1.23). Source: Is divalent magnesium cation the best cofactor for bacterial ?-galactosidase? (PMID 30541954).
  H2O + o-Nitrophenyl-beta-D-galactoside => beta-D-Galactose + o-Nitrophenol; cofactor Fe2+; rate law Michaelis-Menten; pH 7, 37 °C; Km(o-Nitrophenyl-beta-D-galactoside) 0.0009261 M, Vmax 0.0008833 M s^-1 g^-1, concentration(Fe2+) 0.008 M, concentration(o-Nitrophenyl-beta-D-galactoside) 3e-05 to 0.00096 M
  o-Nitrophenyl-beta-D-galactoside + H2O => o-Nitrophenol + beta-D-Galactose; cofactor Zn2+; rate law Michaelis-Menten; pH 7, 37 °C; concentration(o-Nitrophenyl-beta-D-galactoside) 3e-05 to 0.00096 M, concentration(Zn2+) 0.006 M, Km(o-Nitrophenyl-beta-D-galactoside) 0.000577 M, Vmax 0.0006163 M s^-1 g^-1
  H2O + o-Nitrophenyl-beta-D-galactoside => o-Nitrophenol + beta-D-Galactose; cofactor Mg2+; rate law Michaelis-Menten; pH 7, 37 °C; Vmax 0.0005128 M s^-1 g^-1, concentration(o-Nitrophenyl-beta-D-galactoside) 3e-05 to 0.00096 M, concentration(Mg2+) 0.008 M, Km(o-Nitrophenyl-beta-D-galactoside) 0.0004239 M
  o-Nitrophenyl-beta-D-galactoside + H2O => beta-D-Galactose + o-Nitrophenol; cofactor Mn2+; rate law Michaelis-Menten; pH 7, 37 °C; concentration(o-Nitrophenyl-beta-D-galactoside) 3e-05 to 0.00096 M, concentration(Mn2+) 0.008 M, Km(o-Nitrophenyl-beta-D-galactoside) 0.0009697 M, Vmax 0.000933 M s^-1 g^-1
Raphanus sativus: beta-galactosidase (EC 3.2.1.23).
  H2O + o-Nitrophenyl-beta-D-galactoside => o-Nitrophenol + beta-D-Galactose; rate law Michaelis-Menten; pH 4, 37 °C; concentration(o-Nitrophenyl-beta-D-galactoside) 0 to 0.0025 M, Km(o-Nitrophenyl-beta-D-galactoside) 0.00119 M, Vmax 7.817e-05 mol s^-1 g^-1
Sulfolobus solfataricus: beta-galactosidase (EC 3.2.1.23), lacS (P22498). Source: Thermostable beta-galactosidase from the archaebacterium Sulfolobus solfataricus. Purification and properties (PMID 2105216).
  H2O + o-Nitrophenyl-beta-D-galactoside => beta-D-Galactose + o-Nitrophenol; rate law Michaelis-Menten; pH 6.5, 75 °C; kcat 95 s^-1, Km(o-Nitrophenyl-beta-D-galactoside) 0.000225 M, kcat/Km(o-Nitrophenyl-beta-D-galactoside) 4.222e+05 M^-1 s^-1, concentration(o-Nitrophenyl-beta-D-galactoside) 0 to 0.0028 M, concentration(unknown compound) 0.001 to 0.002 mg/ml
  o-Nitrophenyl-beta-D-galactoside + H2O => beta-D-Galactose + o-Nitrophenol; inhibited by p-Aminophenyl-beta-D-thiogalactopyranoside; rate law Inhibition; pH 6.5, 75 °C; Ki(p-Aminophenyl-beta-D-thiogalactopyranoside) 0.004 M
  o-Nitrophenyl-beta-D-galactoside + H2O => beta-D-Galactose + o-Nitrophenol; inhibited by beta-D-Glucose; rate law Inhibition; pH 6.5, 75 °C; Ki(beta-D-Glucose) 0.096 M
  H2O + o-Nitrophenyl-beta-D-galactoside => o-Nitrophenol + beta-D-Galactose; inhibited by D-Galactal; rate law Inhibition; pH 6.5, 75 °C; Ki(D-Galactal) 0.012 M
Trichoderma reesei: beta-galactosidase (EC 3.2.1.23), bga1 (Q70SY0). Source: Characterization of the bga1-encoded glycoside hydrolase family 35 beta-galactosidase of Hypocrea jecorina with galacto-beta-D-galactanase activity (PMID 17381511).
  H2O + o-Nitrophenyl-beta-D-galactoside => beta-D-Galactose + o-Nitrophenol; rate law Michaelis-Menten; recombinant; pH 5, 30 °C; kcat/Km(o-Nitrophenyl-beta-D-galactoside) 159.4 ± 5.41 l g^-1 s^-1, Vmax 0.0001146 ± 1.5e-07 mol s^-1 g^-1, Km(o-Nitrophenyl-beta-D-galactoside) 0.00036 ± 1e-05 M, kcat 17.31 ± 0.02 s^-1
  H2O + o-Nitrophenyl-beta-D-galactoside => beta-D-Galactose + o-Nitrophenol; rate law Competitive product inhibition; recombinant; pH 5, 30 °C; concentration(beta-D-Galactose) 0 to 0.01 M, concentration(o-Nitrophenyl-beta-D-galactoside) 0.00025 to 0.00075 M, Ki(beta-D-Galactose) 0.001 M